One subsystem of Salb-GEM, a genome-scale metabolic model of Streptomyces albus J1074: 1 reaction.
The model file names no subsystems; reactions are grouped by the subsystem or pathway that their identifiers have in BiGG, VMH, KEGG or MetaCyc, so a group may be only a fragment of its pathway.

reaction | equation | compartment | EC | gene rule | PMID
Methanol reversible transport via diffusion | Methanol [extracellular] ⇌ Methanol [cytoplasm] | several | - | none (spontaneous) | -

Subsystem: Transport, Endoplasmic Reticular